DDX46
Organism: Homo sapiens
Identifier: Q7L014
Protein name: Probable ATP-dependent RNA helicase DDX46

Regulation collected from pathway and interaction resources:
1. ATR (Serine/threonine-protein kinase ATR) acts on DDX46 [SPIKE; PMID 17478428]
2. Binding partners, no direction known: SRPK2 [HINT, IntAct, Lit-BM-17; PMID 32707033, 33961781, 22365833, 23602568, 26167880]

Intercellular roles and location: intracellular